MNXR132215: tryptase

Reaction: L-Pyroglutamyl-Gly-Arg + 4-nitroaniline = L-Pyroglutamyl-Gly-Arg-p-nitroanilide + H2O
Not balanced or not checked.
Compounds:
- L-Pyroglutamyl-Gly-Arg (MNXM168175; sabiorkM:29122)
- 4-nitroaniline (MNXM2087; chebi:17064), C6H6N2O2, charge 0, SMILES NC1=CC=C([N+](=O)[O-])C=C1
- L-Pyroglutamyl-Gly-Arg-p-nitroanilide (MNXM168176; sabiorkM:29123)
- H2O (WATER; mnx:WATER), H2O, charge 0, SMILES [H]O[H]
EC numbers: 3.4.21.59 (tryptase)

The same reaction in each source database:
- SABIO-RK 13661: H2O + L-Pyroglutamyl-Gly-Arg-p-nitroanilide = 4-Nitroaniline + L-Pyroglutamyl-Gly-Arg
